Pathway figure: Cancer Stem Cell Niche
Paper: Cancer: A turbulence problem. Abicumaran Uthamacumaran. Neoplasia. 2020 Dec;22(12):759-769. PMC7588841, F2
Candidate Homo sapiens genes, from OCR of the figure and alias matching: EGF, LIF, LIFR, GRB2, SRC, CRK, GAB1, RHO, SMAD5, SMAD1, APC, GSK3B, MTOR, STAT3, SALL4, KLF4, NANOG, FOXD3, TCF3, SOX2, CR1, CR2, GATA4, GATA6, ZFP42, RIF1, CDX2, TBX3

Caption: Cancer Stem Cell Niche. A simplified representation of the cancer stem cells’ local microenvironment. Morphogens pertaining to the EMT program such as the Wnt/βcatenin pathway, Notch, VEGF, HIF-1, ECM (extracellular matrix)-remodeling pathways, etc. are shown to induce phenotypic plasticity and regulate the iPSC (induced pluripotency stem cell) network of Yamanaka factors (OCT4, SOX2, c-MYC, KLF4). They form multi-nested feedback loops with the ECM-stroma focal adhesion pathways and differentiation-cancer growth pathways such as the Src/mTOR pathway (note: these processes are not to be reduced to particular functions but seen as an undivided whole comprising of dynamic feedback loops/cybernetic systems).
